Curated chemical-gene interactions, Comparative Toxicogenomics Database
Organism: Homo sapiens

The compound results in increased expression of mRNA:
- BAX (PMID 24070160)

The compound results in increased expression of protein:
- BAX (PMID 24070160)

The compound results in decreased expression of mRNA:
- BCL2 (PMID 24070160)

The compound results in decreased expression of protein:
- BCL2 (PMID 24070160)

The compound results in increased cleavage of protein:
- PARP1 (PMID 24070160)

Interactions in context:
- the compound inhibits the reaction [Tetradecanoylphorbol Acetate results in increased activity of ODC1 protein] (PMID 10517978)
- the compound inhibits the reaction [Tetradecanoylphorbol Acetate results in increased expression of and results in increased secretion of TNF protein] (PMID 10517978)

Effects on cell and tissue processes:
- the compound inhibits the reaction [[POMC protein results in increased positive regulation of melanin biosynthetic process] which results in increased abundance of Melanins], in Epidermis, Melanocytes, Cell Line (PMID 38164184)
- the compound inhibits the reaction [Tetradecanoylphorbol Acetate results in increased positive regulation of NF-kappaB transcription factor activity], in HL-60 Cells (PMID 12086399)
- the compound inhibits the reaction [[Tetradecanoylphorbol Acetate results in increased positive regulation of superoxide anion generation] which results in increased abundance of Superoxides], in HL-60 Cells (PMID 10517978)

Compound: yakuchinone-A (MeSH C042566)
